MNXR113751: reaction in the MetaNetX namespace

Reaction: glutaredoxin disulfide + sulfite + L-cysteine = glutaredoxin + S-sulfo-L-cysteine
Not balanced or not checked.
Compounds:
- glutaredoxin disulfide (MNXM163397; chebi:48466)
- sulfite (MNXM726339; chebi:17359), O3S, charge -2, SMILES O=S([O-])[O-]
- L-cysteine (MNXM738068; chebi:35235), C3H7NO2S, charge 0, SMILES [NH3+][C@@H](CS)C(=O)[O-]
- glutaredoxin (MNXM2524; chebi:48465)
- S-sulfo-L-cysteine (MNXM732924; chebi:62225), C3H6NO5S2, charge -1, SMILES [NH3+][C@@H](CSS(=O)(=O)[O-])C(=O)[O-]

The same reaction in each source database:
- KEGG R10409: S-Sulfo-L-cysteine + Glutaredoxin <=> L-Cysteine + Sulfite + Glutaredoxin disulfide
- ModelSEED rxn40216: L-Selenocysteine + Glutaredoxin = Sulfite + L-Cysteine + Glutaredoxin disulfide
